Defective B3GAT3 causes JDSSDHD

Organism: Homo sapiens
Source: Reactome R-HSA-3560801

Galactosylgalactosylxylosylprotein 3-beta-glucuronosyltransferases1, 2 and 3 (B3GAT1-3) are involved in forming the linker tetrasaccharide present in heparan sulfate and chondroitin sulfate. Defects in B3GAT3 cause multiple joint dislocations, short stature, craniofacial dysmorphism, and congenital heart defects (JDSSDHD; MIM:245600). This is an autosomal recessive disease characterized by dysmorphic facies, elbow, hip and knee dislocations, clubfeet, short stature and cardiovascular defects (Steel & Kohl 1972, Bonaventure et al. 1992, Baasanjav et al. 2011). JDSSDHD has phenotypic similarities to Larsen syndrome (Larsen et al. 1950).
Evidence (PubMed): 1640425, 21763480, 4626580, 14779259

Part of: Diseases associated with glycosaminoglycan metabolism

Steps:

(1) Defective B3GAT3 does not transfer GlcA to tetrasaccharide linker
Failed reaction: it does not take place, and no products form. Normal inputs: UDP-GlcA + Gal-Gal-Xyl-proteins
Takes place in: Golgi lumen
Defective catalyst: B3GAT3 R277Q:Mn2+ dimer [Golgi membrane], lacking its normal galactosylgalactosylxylosylprotein 3-beta-glucuronosyltransferase activity (EC 2.4.1.135)
B3GAT3 (Ouzzine et al. 2000), along with B3GAT1 and 2, transfers a glucuronate (GlcA) residue via a beta1,3-linkage to a terminal galactose to complete the tetrasaccharide linker sequence. The B3GAT3 mutant R277Q causes almost complete loss of activity (3-5% of wt) and results in the production of immature and lower numbers of dermatan sulfate (DS) and chondroitin sulfate (CS) chains (Baasanjav et al. 2011). This defect causes multiple joint dislocations, short stature, craniofacial dysmorphism, and congenital heart defects (JDSSDHD; MIM:245600).
Where:
  UDP-GlcA = UDP-alpha-D-glucuronate(3-)
  Gal-Gal-Xyl-proteins = any of Gal-Gal-Xyl-AGRN, Gal-Gal-Xyl-GPC1, Gal-Gal-Xyl-GPC2, Gal-Gal-Xyl-GPC3, Gal-Gal-Xyl-GPC4, Gal-Gal-Xyl-GPC5, Gal-Gal-Xyl-GPC6, Gal-Gal-Xyl-HSPG2, Gal-Gal-Xyl-SDC1, Gal-Gal-Xyl-SDC2, Gal-Gal-Xyl-SDC3, Gal-Gal-Xyl-SDC4, Gal-Gal-Xyl-BCAN, Gal-Gal-Xyl-BGN, Gal-Gal-Xyl-CSPG4, Gal-Gal-Xyl-CSPG5, Gal-Gal-Xyl-DCN, Gal-Gal-Xyl-NCAN, Gal-Gal-Xyl-VCAN
  Gal-Gal-Xyl-AGRN: with O-xylosyl-L-serine
  Gal-Gal-Xyl-GPC1: with O-xylosyl-L-serine
  Gal-Gal-Xyl-GPC2: with O-xylosyl-L-serine
  Gal-Gal-Xyl-GPC3: with O-xylosyl-L-serine
  Gal-Gal-Xyl-GPC4: with O-xylosyl-L-serine
  Gal-Gal-Xyl-GPC5: with O-xylosyl-L-serine
  Gal-Gal-Xyl-GPC6: with O-xylosyl-L-serine
  Gal-Gal-Xyl-HSPG2: with O-xylosyl-L-serine
  Gal-Gal-Xyl-SDC1: with O-xylosyl-L-serine
  Gal-Gal-Xyl-SDC2: with O-xylosyl-L-serine
  Gal-Gal-Xyl-SDC3: with O-xylosyl-L-serine
  Gal-Gal-Xyl-SDC4: with O-xylosyl-L-serine
  Gal-Gal-Xyl-BCAN: with O-xylosyl-L-serine
  Gal-Gal-Xyl-BGN: with O-xylosyl-L-serine
  Gal-Gal-Xyl-CSPG4: with O-xylosyl-L-serine
  Gal-Gal-Xyl-CSPG5: with O-xylosyl-L-serine
  Gal-Gal-Xyl-DCN: with O-xylosyl-L-serine
  Gal-Gal-Xyl-NCAN: with O-xylosyl-L-serine
  Gal-Gal-Xyl-VCAN: with O-xylosyl-L-serine
  B3GAT3 R277Q:Mn2+ dimer = complex of 2 B3GAT3 R277Q, 2 Mn2+
Evidence (PubMed): 21763480, 10842173

Members (20): AGRN, B3GAT3, BCAN, BGN, CSPG4, CSPG5, DCN, GPC1, GPC2, GPC3, GPC4, GPC5, GPC6, HSPG2, NCAN, SDC1, SDC2, SDC3, SDC4, VCAN